Transporters

Organism: Bacillus subtilis 168
Source: SubtiWiki functional category

Parent categories: Cellular processes

Sub-categories: ABC transporters; Phosphotransferase system; ECF transporter; Transporters/ other
